Curated chemical-gene interactions, Comparative Toxicogenomics Database
Organism: Homo sapiens

Interactions in context:
- the compound inhibits the reaction [4-dimethylaminocinnamaldehyde binds to ALDH2 protein] (PMID 10609638)

Compound: phenacyl bromide (MeSH C013190)
